Target: hsa-miR-613
Organism: Homo sapiens
Identifier: MIMAT0003281

Regulation collected from pathway and interaction resources:
- PPARG (Peroxisome proliferator-activated receptor gamma) represses transcription of hsa-miR-613 [TransmiR; PMID 24751522]
- SREBF1 (Sterol regulatory element-binding protein 1) induces transcription of hsa-miR-613 [ExTRI, NTNU.Curated, TransmiR; PMID 21310851]